MNXR148467: ATP:O-alkylglycerone phosphotransferase

Reaction: ATP + O-alkylglycerone = ADP + a 1-O-alkylglycerone 3-phosphate
Not balanced or not checked.
EC numbers: 2.7.1.84 (alkylglycerone kinase)

The same reaction in each source database:
- KEGG R03944 (ATP:O-alkylglycerone phosphotransferase): ATP + O-Alkylglycerone <=> ADP + O-Alkylglycerone phosphate
- Rhea 23088: O-alkylglycerone + ATP = a 1-O-alkylglycerone 3-phosphate + ADP + H(+)
- ModelSEED rxn06539 (ATP:O-alkylglycerone phosphotransferase; R03944; alkyldihydroxyacetone kinase; alkyldihydroxyacetone kinase (phosphorylating); alkylglycerone kinase): ATP + O-Alkylglycerone = ADP + H+ + O-Alkylglycerone phosphate
